Dichlorvos
Danio rerio, Comparative Toxicogenomics Database, MeSH D004006

Dichlorvos results in decreased activity of protein:
- ache (PMID 29870745)
